Organism: Symbiobacterium thermophilum (strain DSM 24528 / JCM 14929 / IAM 14863 / T)

Member: 8-amino-7-oxononanoate synthase, gene STH1872, UniProt Q67N86, EC 2.3.1.47
  6-carboxyhexanoyl-[ACP] + L-alanine + H(+) = (8S)-8-amino-7-oxononanoate + holo-[ACP] + CO2 [RHEA:42288]
  Cofactors: pyridoxal 5'-phosphate

Pathway: biotin biosynthesis (cofactor biosynthesis) in Symbiobacterium thermophilum (strain DSM 24528 / JCM 14929 / IAM 14863 / T).
